SSE1, peroxin-16 (Arabidopsis thaliana)

Lipid-related gene in the LIPID MAPS Proteome Database (LMP010763). Gene ID 819177. UniProt Q8S8S1.

Synonyms: ARABIDOPSIS PEROXIN 16; ATPEX16; F17K2.22; PEROXIN 16; PEX16; SHRUNKEN SEED 1; SSE; SSE1
Alternate names: peroxin-16
Summary: Encodes a protein with similarity to yeast Pep.6, a membrane localized protein involved in peroxisome assembly and protein-trafficking. SSE1 mutant seeds do not accumulate oils and dessicated seeds have a shrunken appearance. Involved in protein and oil body biogenesis. SSE is expressed during seed development, reaching the highest peak in mature siliques. Expression in leaves and roots is low compared to cotyledons and flowers. Located in peroxisomes and endoplasmic reticulum. Homologous to the peroxin PEX16 and complements the pex16 mutants of the yeast Yarrowia lipolytica.
Disruption Phenotype: Not viable shrunken seeds. Starch accumulation in mature embryos, cotyledon and hypocotyl cells. Developmental delay during early embryo morphogenesis. {ECO:0000269 PubMed:10195899}.
Function: Involved in the formation of peroxisomes, lipid bodies and protein bodies. {ECO:0000269 PubMed:10195899, ECO:0000269 PubMed:15173561, ECO:0000269 PubMed:16896794, ECO:0000269 PubMed:17431024, ECO:0000269 PubMed:17478547}.
Ptm: The detection of an additional immunorelated polypeptide of 52 kDa suggests a post-translational modification of PEX16.
Similarity: Belongs to the peroxin-16 family. {ECO:0000305}.
Subcellular Location: Peroxisome membrane {ECO:0000305}; Multi- pass membrane protein {ECO:0000305}. Endoplasmic reticulum membrane {ECO:0000305}; Multi-pass membrane protein {ECO:0000305}. Note=Moves through an intermediate compartment from endoplasmic reticulum to pre-existing peroxisomes. {ECO:0000269 PubMed:15173561, ECO:0000269 PubMed:16040658, ECO:0000269 PubMed:17431024}.
Tissue Specificity: Expressed in roots, siliques, seeds, cotyledons, leaves and flowers. Low expression in leaves and roots. {ECO:0000269 PubMed:10195899, ECO:0000269 PubMed:15173561, ECO:0000269 PubMed:16040658}.
KEGG pathways: Peroxisome
GO process: fatty acid biosynthetic process (IMP); peroxisome organization (IMP)
GO component: endoplasmic reticulum membrane (IDA); integral component of membrane (IEA); peroxisome (IDA)
Domains: Peroxisome membrane protein, Pex16